OptFlux repository model iRsp1095: Succinate metabolism
Organism: an organism that the file does not name
8 reactions.

1. 2-oxoglutarate dehydrogenase E1 component
   2 H + EnzymeN6-(lipoyl)lysine + 2-Oxoadipate => [Dihydrolipoyllysine-residuesuccinyltransferase] + CO2  (cytosol)

2. dihydrolipoamide acetyltransferase
   Glutaryl-CoA + H + EnzymeN6-(dihydrolipoyl)lysine <=> [Dihydrolipoyllysine-residuesuccinyltransferase] + CoA  (cytosol)

3. 2-oxoglutarate dehydrogenase E1 component
   NAD + 2-Oxoadipate + CoA => Glutaryl-CoA + NADH + CO2  (cytosol)

4. 3-ketoacid CoA transferase
   Succinyl-CoA + Acetoacetate <=> Acetoacetyl-CoA + Succinate  (cytosol)

5. succinyl-CoA synthetase (ADP-forming)
   Succinate + ATP + CoA <=> Succinyl-CoA + Orthophosphate + ADP  (cytosol)

6. dihydrolipoamide acetyltransferase
   Succinyl-CoA + H + EnzymeN6-(dihydrolipoyl)lysine <=> [Dihydrolipoyllysine-residuesuccinyltransferase] + CoA  (cytosol)

7. 2-oxoglutarate dehydrogenase E1 component
   2-Oxoglutarate + Thiamindiphosphate => 3-Carboxy-1-hydroxypropyl-ThPP + CO2  (cytosol)

8. 2-oxoglutarate dehydrogenase E1 component
   2 H + 3-Carboxy-1-hydroxypropyl-ThPP + EnzymeN6-(lipoyl)lysine => [Dihydrolipoyllysine-residuesuccinyltransferase] + Thiamindiphosphate  (cytosol)